Caption: (A) Neurons of the first olfactory synapse prior to odor exposure. (B) Chronic odor exposure induces synaptic vesicle release by ORNs as well as the activation of a non-canonical N pathway in ORNs that is required for an increase in glomerular volume. This non-canonical pathway does not require the N ligand Dl or Aph-1 dependent N cleavage, suggesting that in its non-canonical role N is acting at the membrane. (C) Neurotransmitter release by ORNs activates both PNs and LNs and in the simplest hypothesis activates Dl in the PNs. (D) Dl in PNs signals back to the ORNs, activating the canonical N signal transduction pathway to limit the increase in glomerular size. This feedback loop could be thought of as a homeostatic mechanism to regulate glomerular volume in the presence of chronic odor. (E) N activity in ORNs also alters the physiological response of ORNs to odor, resulting in changes in the activity of their cognate PNs. The change in ORN physiology persists for at least one day after exposure to chronic odor ceases.
Paper: Notch Is Required in Adult Drosophila Sensory Neurons for Morphological and Functional Plasticity of the Olfactory Circuit. Simon Kidd, et al. PLoS Genet. 2015 May;11(5):e1005244. PMC4444342, F7
Pathway figure: Notch Is Required in Adult Drosophila Sensory Neurons for Morphological and Functional Plasticity of the Olfactory Circuit
